Hadh (MGI:MGI:96009)
GO-CAM causal activity model. Organism: Mus musculus.

Annotated activities:
- Hadh has (3S)-3-hydroxyacyl-CoA dehydrogenase (NAD+) activity; occurs in placenta [PMID 15240869]
Other statements:
- Hadh (located in mitochondrial inner membrane) [PMID 12865426]
- Hadh (located in mitochondrion (part of brain)) [PMID 14651853]
- Hadh (located in mitochondrion (part of heart)) [PMID 14651853]
- Hadh (located in mitochondrion (part of liver)) [PMID 14651853]
- Hadh (located in mitochondrion (part of metanephros)) [PMID 14651853]
- Hadh (located in mitochondrion) [PMID 26767982]